4933411K16Rik: innate immunity interactions
Curated in InnateDB. Organism: Mus musculus.

Complex of 291 interactors (physical association; G3bp1 rna, Mug1 rna, Sepsecs rna, Kif24 rna, Rtn3 rna, Tmem210 rna, Bpifb5 rna, Bcas1 rna, Mamld1 rna, 4933411K16Rik rna, Mfge8 rna, Tead3 rna, Cope rna, P4htm rna, Dnttip1 rna, Rab11fip2 rna, Dnajc10 rna, Src rna, Fbxo28 rna, Fstl4 rna, Mrpl15 rna, Zc3h10 rna, Mob3b rna, Mt4 rna, Bdkrb1 rna, Hmox1 rna, 6030452D12Rik rna, Ubr3 rna, Ikbke rna, Ctnna1 rna, Dcaf7 rna, Kndc1 rna, Camk1g rna, Dcaf5 rna, Hira rna, Ranbp2 rna, Kpnb1 rna, Mink1 rna, BC025446 rna, 1700019G17Rik rna, Ddx17 rna, Taar9 rna, Pgf rna, Mapk8ip2 rna, Rps2 rna, Slc25a4 rna, Chid1 rna, Slc25a1 rna, Pycrl rna, Tmprss3 rna, Gm6460 rna, Draxin rna, Tnxb rna, Fus rna, Rangap1 rna, Stk17b rna, Gtpbp6 rna, Fgfr4 rna, Miox rna, 2310061C15Rik rna, Tnrc6c rna, Nlrc5 rna, Epn1 rna, Dlst rna, Neu1 rna, Asb13 rna, Rere rna, Luc7l2 rna, Srsf1 rna, Ccnc rna, Ebf4 rna, Chd4 rna, Mknk2 rna, Hadh rna, Scarf2 rna, 2310036O22Rik rna, Acsf2 rna, Cxcr4 rna, Ddi2 rna, Mtch2 rna, Zfp692 rna, Ifngr2 rna, March6 rna, Rundc3a rna, Snhg3 rna, Kpna2 rna, Sox15 rna, BC005537 rna, Hdac10 rna, Pcsk7 rna, Npm3 rna, Pfkl rna, Gabarap rna, Serpina10 rna, Ddx51 rna, Sdk2 rna, Csnk1g2 rna, Pi4ka rna, Rnf115 rna, Sumo3 rna, Gnpat rna, Masp2 rna, Tbrg4 rna, Vamp2 rna, Sdf2l1 rna, Alg9 rna, Cth rna, Parvg rna, Tssk5 rna, Sh3rf1 rna, Zranb2 rna, Sec24c rna, Recql5 rna, Psmd6 rna, Parl rna, Rsl24d1 rna, Rnf5 rna, Mdn1 rna, Rab4b rna, Rexo1 rna, Thumpd3 rna, Atp13a2 rna, Pou2af1 rna, Timm23 rna, Chd3 rna, Tmbim6 rna, Ifrd2 rna, Srsf5 rna, Gnas rna, Smg5 rna, Hnrnpab rna, Mal rna, Pex19 rna, Srpr rna, Rnf4 rna, Olfr1163 rna, Traf2 rna, Bap1 rna, Aspa rna, Shisa5 rna, Acaca rna, Ddx50 rna, Olfr684 rna, Rbx1 rna, Coq6 rna, Dtnb rna, Eif4g1 rna, Morc2a rna, Opn5 rna, Anapc2 rna, Lrrc33 rna, Rabggtb rna, Pdia6 rna, Tcf3 rna, Glt8d1 rna, Wdr61 rna, Inhbb rna, Adnp2 rna, Ilf3 rna, Ubp1 rna, Ranbp3 rna, R3hdm1 rna, Mcm7 rna, Xrn2 rna, Hiat1 rna, Mcm4 rna, Pa2g4 rna, P2rx4 rna, Dand5 rna, Slc29a1 rna, Elovl1 rna, Ccna2 rna, Rbm38 rna, Dtymk rna, Appbp2 rna, ORF61 rna, Mef2d rna, Mkrn1 rna, Tkt rna, Ddx49 rna, Dgkz rna, Amy1 rna, Nat10 rna, Ankzf1 rna, Cabin1 rna, Ptp4a2 rna, Lactb2 rna, Pml rna, Imp3 rna, Polr2d rna, Bst2 rna, Emd rna, 2010204K13Rik rna, D4Wsu53e rna, Lrrc71 rna, Rcl1 rna, Arhgap23 rna, Ahcy rna, Bhlhe40 rna, Cyb5r1 rna, Bag3 rna, Ivns1abp rna, Lphn1 rna, Ak2 rna, Spcs3 rna, Tug1 rna, Nedd8 rna, B4galt1 rna, Pitpnm2 rna, 2410001C21Rik rna, Actc1 rna, Rasal1 rna, Rnf123 rna, TDPOZ1 rna, 1300001I01Rik rna, Xrcc6bp1 rna, Rer1 rna, Cyb5b rna, Pcnp rna, Stmn1 rna, Nup62 rna, Gna11 rna, Ncapd2 rna, Dpp7 rna, Vipas39 rna, Arfgap1 rna, Cd72 rna, Mll2 rna, Klhdc2 rna, Mll3 rna, Rmnd1 rna, 2810008D09Rik rna, Wdr77 rna, Slc35c2 rna, Tlk2 rna, Pdcd6 rna, Irf3 rna, Rgl2 rna, Rrnad1 rna, Clk1 rna, BC005624 rna, Zcchc17 rna, Fermt3 rna, Dync1li1 rna, Ing4 rna, Ace rna, Mettl22 rna, Tef rna, Dnaja3 rna, Pafah1b3 rna, Pdcd11 rna, Atp2a1 rna, Sall1 rna, Ctsa rna, Atg4d rna, Rbm6 rna, Slc25a12 rna, Psmb7 rna, Dctn2 rna, Ino80 rna, Chtop rna, Fbxl3 rna, Bmi1 rna, Csnk1d rna, Arl1 rna, Clcn4-2 rna, Tuba3a rna, Oxct1 rna, Trim25 rna, Tbc1d23 rna, Pnp rna, Mbtd1 rna, Trim11 rna, Akt3 rna, Kif1c rna, Prpsap1 rna, Smap2 rna, Larp1 rna, Olfr456 rna, Supt4h1 rna, Spata2 rna, Uhrf1bp1l rna, Sae1 rna). rna immunoprecipitation, B cell, spleen, PMID 23553835